Phenobarbital (part 1 of 7)
Mus musculus, Comparative Toxicogenomics Database, MeSH D010634

Phenobarbital affects the expression of mRNA:
- Aaas, Aasdhppt, Abca1, Abca8a, Abcb7, Abcc2, Abcc9, Abcf1, Abcg5, Abcg8, Abhd15, Abhd5, Abi1, Abi2, Abtb2, Acaa1a, Acacb, Acat1, Acbd3, Acin1, Ackr3, Acly, Acot4, Acp2, Acp3, Acsl4, Acsm2, Acta1, Ada, Adam11, Adam23, Adamdec1, Adamts2, Adamts5, Adamtsl1, Adap2, Add3, Adgrl1, Adgrv1, Adh4, Adh6-ps1, Adh7, Adrm1, Afmid, Afp, Agbl3, Agfg1, Agk, Agl, Ago2, Ago3, Ago4, Agps, Agtpbp1, Ahcyl1, Ak3, Ak4, Akap1, Akap17b, Akr1b1, Akr1c14, Akr1d1, Aldh18a1, Aldh1a7, Aldh2, Aldh3a2, Aldoa, Alg11, Alg2, Alg6, Alg8, Alkbh8, Als2, Amd1, Ammecr1l, Amn, Amn1, Amy2a5, Anapc15, Ang, Ank3, Ankhd1, Ankle1, Ankrd10, Ankrd49, Anpep, Anxa6, Aox1, Aox3, Ap1s2, Ap1s3, Ap3b1, Ap3s2, Apaf1, Aph1b, Aplp2, Apol9a, Appl1, Aprt, Aqp3, Aqp4, Ar, Arap2, Arf2, Arf4, Arf6, Arhgap18, Arhgap26, Arhgap29, Arhgap6, Arhgef3, Arhgef37, Arhgef7, Arid1a, Arid1b, Arid4a, Arid5b, Arl15, Arl2bp, Arl4a, Arl6, Armc9, Arpp19, Arrdc2, Arrdc3, Arrdc4, Arsg, Asb13, Ash1l, Asns, Aspm, Asxl2, Atad2, Atf3, Atg7, Atl1, Atl2, Atm, Atp11c, Atp2a1, Atp2a2, Atp5f1a, Atp6v0b, Atp6v1a, Atp8b1, Atp8b4, Atr, Atxn7, Atxn7l3b, Aunip (PMID 23091169)
- Avl9, Avpr1a, B3galnt2, Bace1, Baiap2, Baiap2l1, Bambi, Banf1, Baz1a, Baz2b, Bbox1, Bche, Bcl2l11, Bcl2l13, Bcl7c, Bclaf1, Bco1, Bcor, Bdnf, Bex4, Bicral, Birc6, Bivm, Blm, Blnk, Bmal1, Bmi1, Bmp2, Bmp2k, Bmp5, Bnip2, Bpnt2, Brca1, Brcc3, Brd2, Brd3, Brd8, Brms1, Brwd1, Btbd7, Btg2, Btg3, C1qtnf12, C6, C8a, Cabyr, Cadm1, Cadm4, Calcrl, Calml4, Camk2n1, Camk2n2, Ca1, Ca14, Ca7, Ca8, Cask, Catsperd, Cav1, Cav2, Cavin2, Cblb, Cbll1, Cbx2, Ccbe1, Ccdc141, Ccdc157, Ccdc162, Ccdc25, Ccdc28b, Ccdc30, Ccdc71l, Ccm2l, Ccnd1, Ccnd2, Ccne2, Ccnf, Ccng2, Ccni, Ccnl1, Ccnt1, Ccny, Ccr5, Ccser2, Cct3, Cct7, Cd163, Scart1, Cd24a, Cd274, Cd2ap, Cd44, Cd55, Cd9, Cd93, Cd99l2, Cdadc1, Cdc25a, Cdc45, Cdc73, Cdca2, Cdca5, Cdca7, Cdca8, Cdk18, Cdk4, Cdk7, Cdkn1a, Cdkn2c, Cdkn2d, Cds2, Cebpb, Cebpd, Cebpg, Cecr2, Cela1, Cela3b, Celsr1, Cenpa, Cenpc1, Cenpe, Cenpi, Cenpl, Cenpm, Cenpn, Cenpq, Cenpt, Cenpu, Cenpw, Cep44, Cep55, Cep57, Cert1, Ces1d, Cfh, Cfhr3, Cfl1, Cflar, Chac2, Chd1l, Chd2, Chek1, Chic1, Chid1, Chpt1, Chrna2, Chst15, Chuk, Cisd1, Cish (PMID 23091169)
- Ckap2l, Ckm, Cks1b, Cldn1, Cldn2, Clec14a, Clec2d, Clic5, Clmn, Cln8, Clps, Cmah, Cmip, Cmpk2, Cmtm6, Cnbp, Cnot6l, Cobl, Cobll1, Col15a1, Col1a2, Col27a1, Col4a5, Col5a2, Col5a3, Colec10, Colgalt2, Cops2, Coq10b, Coq8a, Cox6a2, Cox8b, Cped1, Cpm, Cpsf2, Cpt1a, Crat, Crebzf, Creg1, Creld1, Crem, Crim1, Crk, Crot, Crtc3, Crybb3, Crybg3, Cs, Csdc2, Csnk2a1, Cspp1, Csrp3, Cstf3, Ctcf, Ctdspl2, Ctnna1, Ctps1, Ctrl, Ctsb, Ctsw, Cul4a, Cxcl10, Cxcl12, Cxxc5, Cyb5r3, Cybb, Cyp1a1, Cyp1a2, Cyp26b1, Cyp2c23, Cyp2c29, Cyp2c50, Cyp2c68, Cyp2j5, Cyp2u1, Cyp39a1, Cyp3a13, Cyp46a1, Cyp4a10, Cyp4b1, Cyp4f15, Cyp4v3, D16Ertd472e, D17Ertd165e, Daam1, Dap, Dapk3, Dbf4, Dbp, Dbt, Dcaf17, Dcaf6, Dcaf7, Dcakd, Dclre1a, Dcpp3, Dct, Dcun1d5, Ddb2, Ddi2, Ddo, Ddx23, Ddx39a, Ddx39b, Ddx3y, Ddx60, Decr2, Defa-rs12, Defb1, Dennd2a, Dennd5b, Depdc1b, Deptor, Derl1, Desi2, Dexi, Dhcr24, Dhfr, Diaph2, Dipk1a, Dixdc1, Dkc1, Dlat, Dlc1, Dleu2, Dmxl1, Dnaja4, Dnajc1, Dnajc13, Dnajc21, Dnajc5, Dnajc9, Dnmt3b, Dock4, Dock8, Dock9, Dpy19l3, Dpys, Dsc2, Dse, Dsg2, Dsp, Dtx4, Dusp6, Dut, Dynll1, E2f1, E2f2, E2f7, E2f8 (PMID 23091169)
- Edem3, Ednrb, Eeig1, Efcab14, Efemp1, Efnb1, Ehd3, Eid1, Eif2b3, Eif2s2, Eif4e3, Eif5, Elf2, Elovl3, Elovl6, Elp4, Eme1, Eml5, Emp2, Enah, Endod1, Enoph1, Enpep, Enpp2, Epb41, Ephb4, Ephx1, Eprs1, Eps15, Erbin, Erc2, Ercc3, Ercc6l, Ergic2, Eri2, Erlec1, Ero1b, Erp27, Errfi1, Espl1, Esr1, Etaa1, Etfrf1, Etnk1, Etnk2, Etohd2, Exoc3l2, F2r, F5, Fabp2, Fabp3, Fam110c, Fam120aos, Fam120c, Fam13a, Fam13b, Fam171a1, Fam177a, Mims1, Mims2, Fam3d, Fam72a, Sack1f, Fanca, Fancg, Fars2, Fasn, Fbrsl1, Fbxl3, Fbxo33, Fbxo5, Fbxw7, Fbxw8, Fbxw9, Fcho2, Fermt2, Fez2, Fgd4, Fgf1, Fgl2, Fhit, Fitm1, Fkbp15, Flcn, Fli1, Fmn1, Fmnl2, Fmo2, Fmo5, Fnbp4, Fndc3b, Foxa2, Foxa3, Foxk2, Foxm1, Foxn3, Foxo3, Foxp2, Foxq1, Frk, Frmd4b, Ftl2-ps, Fut8, Gabpb2, Gadd45a, Gadd45g, Gale, Galm, Gan, Gapvd1, Gas2l3, Gbe1, Gbf1, Gbp3, Gch1, Gcnt2, Gda, Slc25a16, Gemin6, Ggact, Ggct, Ggnbp2, Ggt6, Gid4, Gigyf2, Gin1, Ginm1, Gins1, Gja1, Gk, Glrx, Glt28d2, Glul, Gm2a, Gmds, Gmnn, Gmppa, Gna13, Gna14, Gnai2, Gnai3, Gnat1, Gnpda1, Gnpda2, Gnptab, Golga1, Gorasp2, Got1, Gpat2, Gpatch8, Gpc1 (PMID 23091169)
- Gpc6, Gpcpd1, Gpr146, Gprc5a, Gpx7, Grhl1, Grk5, Grpel2, Gsr, Gss, Gstcd, Gstm6, Gstt1, Gtf2a1, Gtf3c2, Gt(ROSA)26Sor, Gucy1a1, Gucy1b1, Gulo, H2-Aa, H2ac8, H2-Ea, Hadha, Hamp2, Hand2, Hao2, Hat1, Haus6, Hbs1l, Hdlbp, Hebp2, Heca, Helz, Herc6, Herpud1, Herpud2, Hes6, Hexb, Hgd, Hgf, Hivep2, Hjurp, Hlf, Hmbox1, Hmgcs2, Hmgn1, Hmgxb4, Hnf1b, Hnmt, Hnrnpab, Hnrnpr, Homer1, Hopx, Hpgd, Hs3st3b1, Hsd17b2, Hsd17b6, Hsd3b3, Hsp90aa1, Hspa13, Hspa4l, Hspa8, Hspb8, Hspe1, Hsph1, Htatip2, Hunk, Hycc2, Hyou1, Id3, Ide, Ids, Ier2, Iffo2, Ifi27, Ifi27l2b, Ifi44, Ifit1, Ifit3, Ifna7, Ift25, Ift70b, Igf1, Igf1r, Igf2bp3, Igfbp2, Igfbp3, Igfbp5, Ighm, Igkj1, Ihh, Iigp1, Ikbkb, Ikbke, Ikzf4, Ikzf5, Il13ra1, Il1rap, Il6st, Ildr2, Ing3, Inhbc, Inhbe, Ino80d, Inpp1, Insc, Insig2, Ints12, Ints6, Ip6k2, Ipmk, Iqcb1, Iqgap1, Iqgap2, Iqgap3, Iqsec2, Irf2bp2, Irgm1, Islr, Isoc1, Isyna1, Itih5, Itsn1, Jade1, Jag1, Jam2, Jmjd1c, Ajuba, Junb, Kalrn, Kank3, Kansl1l, Kat2b, Kat6b, Kbtbd7, Kcnk1, Kctd12, Kdm2a, Kdm3a, Kdm5a, Kdm5b, Kdm5c, Kdm6a, Khdrbs3, Khnyn, Kif11, Kif18b, Kif1b, Kif20a, Kif20b, Kif2a (PMID 23091169)
- Kif4, Kifap3, Kifc2, Kitl, Klf11, Klf12, Klf13, Klf3, Klf6, Klf7, Klhl25, Klhl7, Klk1b21, Klk1b4, Klkb1, Kmt2c, Kpna2, L3mbtl3, Lacc1, Lamtor1, Larp4, Larp4b, Lats2, Lcn2, Lcor, Ldhd, Ldlr, Ldlrad3, Ldlrad4, Lepr, Lgals4, Lgalsl, Lgr4, Lhfpl2, Lhpp, Lhx2, Lifr, Lin54, Lipg, Lman1, Lmbrd1, Lmnb1, Lnpep, Lonp2, Lonrf3, Loxl4, Lpgat1, Lpin1, Lrg1, Lrif1, Lrit1, Lrp1, Lrp6, Lrrc28, Lrrc4b, Lsm3, Ltn1, Luc7l3, Ly6a, Ly6c1, Lysmd3, Lztfl1, Macir, Mad1l1, Mafb, Magix, Magt1, Maml1, Map2k6, Map3k12, Mapk15, Mapre3, Marcks, Marf1, Marveld2, Mast2, Mast3, Matr3, Mau2, Mb, Mbd2, Mbnl2, Mbtd1, Mcl1, Mcm10, Mcmbp, Mecom, Mef2a, Meis2, Mela, Mfhas1, Mfsd11, Mga, Mgat2, Mgst3, Mib1, Mid1ip1, Mier3, Mir127, Mir134, Mir136, Mir154, Mir187, Mir22hg, Mir295, Mir323, Mir329, Mir337, Mir369, Mir370, Mir376a, Mir376b, Mir376c, Mir377, Mir379, Mir380, Mir381, Mir382, Mir409, Mir410, Mir411, Mir431, Mir434, Mir493, Mir494, Mir495, Mir496a, Mir540, Mir543, Mir544, Mir546, Mir665, Mir667, Mir881, Mis18bp1, Mkrn1, Mlf2, Mmd, Mme, Mmp14, Mmp19, Mms22l, Mn1, Morf4l1, Moxd1, Mpeg1, Pfn2, Mplkip, Mpp7, Mpzl1, Mrap (PMID 23091169)
- Mreg, Mrpl15, Mrps2, Mrto4, Ms4a4d, Msn, Mt1, Mt2, Mtcp1, Mterf2, Mtf2, Mtif2, Mtm1, Mtmr11, Mtnr1a, Mtx3, Mup10, Mustn1, Mvd, Mxd1, Mybbp1a, Mycl, Myh1, Myl1, Mylip, Mylpf, Mysm1, N4bp2l1, Naa16, Naa35, Nab2, Nacc2, Nadk, Nadk2, Nagpa, Nap1l3, Nasp, Nav2, Nbeal1, Ncald, Ncapd2, Nceh1, Nucleolin, Ndfip1, Ndrg1, Neat1, Nebl, Necab1, Nectin3, Nek7, Nelfe, Neo1, Nfat5, Nfatc1, Nfic, Nfil3, Nfkbia, Nfkbie, Nfkbiz, Nfs1, Nfxl1, Nfyb, Nherf1, Nherf2, Nhlrc2, Nhp2, Nid1, Nipa1, Nisch, Nktr, Nlk, Nlrp12, Nmral1, Nmt2, Noct, Nol3, Nol7, Nol8, Nomo1, Nono, Nop56, Notum, Npas2, Npat, Npepps, Nr2f2, Nr2f6, Nr3c1, Nr5a2, Nrg4, Nrip1, Nrm, Nrp2, Nsd2, Nsd3, Nt5dc2, Nt5e, Ntm, Ntmt1, Nucb2, Nudt15, Nufip2, Nup35, Nup43, Nup54, Nup58, Nup93, Nupr1, Nxt2, Oat, Ocln, Ogfrl1, Olfm1, Onecut1, Ormdl3, Osbpl8, Osgin1, Otud1, P2rx4, P2ry14, P4ha1, Pa2g4, Pafah1b1, Pakap, Pals1, Pam, Pan3, Pank1, Papola, Pard3, Pard3b, Parp16, Pbld1, Pbx1, Pcbp4, Pcgf5, Pck1, Pcmtd2, Pcnt, Pcsk5, Pcyt1a, Pdap1, Pdcd10, Pdcd4, Pde7b, Pde8a, Pdgfc, Pdgfra, Pdgfrb, Pdik1l (PMID 23091169)
- Pdk4, Pdlim1, Pdp2, Pdpr, Peds1, Peg3, Peli1, Peli2, Pepd, Per3, Perp, Pex11a, Pfn1, Pgam2, Pgap1, Pgap2, Pgd, Pglyrp2, Phb2, Phf20l1, Phlda1, Phldb2, Pias1, Pigh, Pigq, Pigr, Pik3ap1, Pik3cb, Pim3, Pir, Pisd-ps3, Pitpnc1, Pja2, Pkdcc, Pklr, Pkn2, Pkp2, Pla2g6, Plce1, Plcxd2, Pld1, Plekha5, Plekha6, Plekhb1, Plekhf1, Plekhh1, Plekhj1, Plin5, Plk3, Plk4, Pllp, Pls1, Plscr1, Plscr2, Plxnb1, Plxnc1, Pmm2, Pnisr, Pnkd, Pnlip, Pnn, Pnpla6, Pofut2, Pofut4, Pola1, Ppard, Pparg, Ppargc1b, Ppat, Ppif, Ppm1a, Ppm1l, Ppp1cb, Ppp1r10, Ppp1r12a, Ppp1r16b, Ppp1r3g, Ppp1r9a, Ppp2r3a, Ppp3ca, Ppp4r2, Ppp4r3b, Ppp6r3, Prdm2, Prdx6, Preb, Prex2, Prg4, Prickle1, Prim2, Prkaca, Prlr, Prpf38a, Prpf39, Prune1, Prxl2a, Psg28, Psmb7, Psmc3ip, Psmc4, Psme3, Psme4, Ptbp2, Pten, Ptgds, Ptgr1, Ptgs1, Ptp4a2, Ptpn11, Ptpn12, Ptprd, Ptpre, Ptprf, Ptprg, Ptprk, Pum1, Pura, Purb, Pvt1, Pwwp2a, Pxylp1, Qki, Qpct, R3hdm4, Rab11fip2, Rab2a, Rabgap1l, Rabl6, Rad23b, Rad51c, Rai14, Ran, Ranbp1, Rangap1, Raph1, Rarb, Rasa2, Rasgef1b, Rassf1, Rbbp4, Rbbp6, Rbbp8, Rbbp9, Rbl1, Rbm25, Rbm26, Rbm27, Rbm39, Rbm4b, Rbms1 (PMID 23091169)
- Rbpms, Rc3h2, Rcan2, Rcor1, Rcor3, Reck, Reep3, Reg2, Rell1, Retsat, Rfc3, Rfc4, Rflna, Rfx7, Rgl3, Rgs16, Rgs5, Rhbg, Rhoj, Rhou, Rhpn2, Riok2, Ripor2, Rnase4, Rnd1, Rnf103, Rnf125, Rnf138, Rnf14, Rnf170, Rnf186, Rnf19b, Rnf217, Rnf43, Rnf6, Rnpc3, Rnps1, Ro60, Robo1, Ror1, Rorc, Rp2, Rpl12, Rpl27a, Rrbp1, Rsad2, Rspo3, Rspry1, Rtkn, Rtn4, Rtn4rl1, Rufy3, Ruvbl2, S100a10, S1pr1, S1pr3, S1pr5, Saa4, Sall1, Sap18, Sash1, Sbk1, Scaf11, Scaf8, Scai, Scara5, Scpep1, Scyl3, Sdc2, Sdc4, Sdf4, Sdr9c7, Sec24a, Sec62, Sec63, Secisbp2, Selenoi, Selenow, Senp7, Sephs1, Serinc2, Serpina11, Serpina6, Serpinb1a, Serpinb6b, Setd4, Sfmbt1, Sfpq, Srsf3, Sfswap, Sfxn2, Sgms2, Sgo1, Sgpp1, Sgtb, Sh3bgrl, Sh3bp2, Sh3bp5, Shcbp1, Shmt1, Shmt2, Shroom1, Sigmar1, Sike1, Sin3a, Sirt1, Siva1, Skp2, Slc10a2, Slc13a2, Slc13a3, Slc15a4, Slc16a12, Slc17a9, Slc67a1, Slc22a3, Slc22a30, Slc23a1, Slc25a22, Slc25a25, Slc25a32, Slc25a37, Slc25a39, Slc25a4, Slc26a1, Slc26a6, Slc29a2, Slc2a1, Slc33a1, Slc34a2, Slc35a5, Slc38a3, Slc38a4, Slc39a10, Slc39a8, Slc3a1, Slc41a2, Slc43a1, Slc45a3, Slc48a1, Slc4a7, Slc5a9, Slc6a6, Slc6a9, Slc8b1, Slk, Smad1, Smad5, Smarca2, Smc5 (PMID 23091169)
- Smtn, Snca, Snhg14, Snrnp48, Sntg2, Snurf, Snx10, Snx16, Snx18, Soat1, Socs3, Socs6, Socs7, Sod3, Son, Sorbs1, Sorbs2, Sos2, Sox17, Sox4, Sox6, Sp1, Sp3, Spata2l, Spc24, Spdl1, Spon2, Spopl, Spred1, Sptbn1, Sqle, Sqstm1, Srebf1, Srek1, Srgap3, Srm, Srp72, Srsf2, Srsf7, Ssb, St3gal1, Stag2, Stat1, Stat3, Steap2, Stip1, Stmn1, Strap, Strc, Strn3, Stx12, Styx, Supt20, Surf4, Syap1, Sycn, Syde2, Synj1, Sypl1, Syt1, Tab2, Tagln2, Taok1, Taok2, Tardbp, Tasp1, Tbc1d15, Tbc1d2b, Tbc1d7, Tbcel, Tbx3, Tcf21, Tcf25, Tcf7, Tcf7l2, Tcp11l2, Tef, Tent2, Tent5a, Tent5c, Tes3-ps, Tfcp2l1, Tfpt, Tgoln1, Tha1, Thnsl2, Thrap3, Tia1, Tie1, Tigd2, Timm8a1, Timp2, Tipin, Tlcd1, Tle2, Tlk2, Tlr5, Tm6sf2, Tm9sf2, Tmcc1, Tmed2, Tmed5, Tmed7, Tmeff2, Tmem123, Tmem19, Tmem219, Cdc50a, Tmem47, Tmem51, Tmie, Tmlhe, Tmod3, Tmpo, Tmtc4, Tnfaip2, Tnks2, Tnnc2, Tnni2, Tnnt3, Tnrc6b, Tns1, Tob1, Tollip, Topbp1, Topors, Tpm1, Tpm2, Tpp2, Tppp, Tpx2, Trim14, Trim2, Trim23, Trim41, Trim59, Trip13, Trp53bp1, Trp53inp1, Trpc2, Tsc22d1, Tsc22d2, Tsc22d3, Tsga10, Tshz1, Tshz2, Tspan13, Ttc39b, Tuba8, Tubb2a (PMID 23091169)
- Tubb4b, Tubb5, Tubgcp2, Tut7, Txn2, Txnrd1, Txnrd3, Tyms, Uba7, Ubc, Ube2d1, Ube2j2, Ube2m, Ube2s, Ube2v2, Ubn1, Ubqln4, Ubtf, Ubxn2a, Ucp2, Ufsp1, Ugdh, Ugt2b34, Ugt2b35, Ulk2, Ung, Upp2, Uqcc5, Uri1, Usf2, Usp22, Usp25, Usp33, Usp45, Usp53, Usp6nl, Usp7, Uvssa, Vars1, Vasn, Vcam1, Vcpip1, Vgll4, Vim, Vps37b, Wasf1, Wasl, Wdfy1, Wdhd1, Wdsub1, Wee1, Wfdc2, Wipi1, Wls, Wnt2, Wnt5b, Wwc1, Wwc2, Wwox, Xaf1, Xbp1, Xpnpep3, Xrn1, Ybx3, Yes1, Yipf5, Ylpm1, Ywhaz, Zap70, Zbp1, Zbtb20, Zbtb21, Zbtb4, Zbtb44, Zbtb5, Zbtb7a, Zc3h12c, Zc3h13, Zcchc14, Zcchc24, Zdhhc14, Zfand2a, Zfhx3, Zfp110, Zfp119a, Zfp120, Zfp148, Zfp160, Zfp207, Zfp24, Zfp260, Zfp266, Zfp267, Zfp280d, Zfp281, Zfp292, Zfp318, Zfp322a, Zfp329, Zfp36, Zfp367, Zfp36l1, Zfp36l2, Zfp383, Zfp385b, Zfp445, Zfp472, Zfp503, Zfp51, Zfp518a, Zfp53, Zfp58, Zfp597, Zfp612, Zfp617, Zfp62, Zfp644, Zfp655, Zfp703, Zfp704, Zfp707, Zfp719, Zfp74, Zfp760, Zfp799, Zfp830, Zfp874b, Zfp91, Zfp93, Zfp930, Zfp942, Zfp945, Zfp948, Zfr, Zfyve27, Zg16, Zkscan1, Zkscan3, Zmat1, Zmiz1, Zmym5, Zmynd11, Znrf2, Zpr1, Zscan12, Zswim6 (PMID 23091169)
- Abcd2, Abi3bp, Acsl3, Adcyap1, Adra2a, Akr1b7, Angel2, Antxrl, Anxa3, Apol9b, Arhgef9, Asb7, Atg4b, Bhlhb9, Bmyc, Brca2, Brwd3, C1qtnf4, C9, Capn15, Cbr3, Cd27, Cd300lf, Cdk12, Cenps, Cep63, Cep70, Chst14, Cilk1, Cldn5, Cntfr, Cpa5, Cpt1b, Ctps2, Cyb5r1, Cyp2c70, Cyp51, Cyp7b1, Defb19, Dmac2l, Dmtn, Eepd1, Egfr, Epc2, Esco2, F11, Fads2, Fdps, Frrs1, Fut2, Gjb5, Gng4, Gnpat, Gpr4, Gstt2, Guca1a, Haus7, Hc, Hells, Hsd3b4, Hsd3b5, Ifi47, Il17rd, Irf2, Irs4, Itga3, Kdm2b, Klf17, Kpnb1, Krt23, Krt25, Lin7c, Lpl, Lss, Lysmd2, M1ap, Mad2l1, Mag, Mamdc2, Maoa, Map3k14, Masp1, Mc1r, Mcm3, Mlec, Mocs1, Mrgpre, Mrpl40, Mrtfb, Mup2, Mup5, Myl6b, Nat8, Neurl2, Ngfr, Nqo1, Nrsn1, Nsdhl, Nudt12, Nudt5, Nudt7, Or10h1b, Or2l13, Or51h1, Or5g26, Or9a4, Or9g8, Pak6, Pask, Pdia6, Peg12, Pkmyt1, Plekha1, Plekhg2, Pmvk, Porcn, Postn, Ppil1, Prkar1a, Prkca, Prom1, Prrc2a, Prss8, Rad1, Rer1, RNASET2, Rrm1, Rsbn1, Scarb1, Scd1, Scd2, Serpina3k, Serpina4-ps1, Sh2d4a, Shoc2, Slc22a12, Slc4a4, Sln, Smc2, Sox15, Spag5, Sprr1a, Srxn1, Styxl2, Sult5a1, Syn1, Tacc3, Tbc1d10a, Tceal8, Tfpi2 (PMID 19136022)
- Thrb, Timeless, Tmem53, Treh, Trim34a, Tusc3, Ugt2a3, Uhrf1, Unc13b, Vldlr, Vnn3, Wdr33, Xrcc4, Zfhx2os, Zfp33b, Zfp354a, Zfp536, Zmpste24 (PMID 19136022)
- Cdh2, Dnmt1, Dnmt3a, Fgf21 (PMID 19482888)
- Cyp2b10 (PMID 9007836)
- Gadd45b (PMID 31170421)

Phenobarbital results in increased expression of mRNA:
- Abcb1a, Abcd1, Abhd1, Abhd12, Abhd2, Abhd4, Abl1, Acad12, Acot10, Acot3, Acot4, Acsl4, Adam11, Adcy6, Adgre5, Adgrg2, Adss2, Afp, Ahr, Akr1c20, Akr1e1, Aldh3a2, Alpl, Ambra1, Amdhd2, Amn, Anln, Ano10, Anpep, Anxa2, Aox1, Apoa4, Aprt, Arhgap11a, Arhgap17, Arhgdia, Arhgef7, Arid5a, Arl8a, Arpp19, Arrb1, Asf1b, Aspscr1, Atad2, Atf3, Atg16l2, Atp10a, Atp2b2, Atp6v0a1, Atp6v0d2, Atp6v0e2, Aurka, Avpr1a, Axin2, Bcap29, Bcat2, Bex1, Bik, Blvrb, Bmp8b, Bnc2, Btg2, Bub1, Calml4, Cap2, Ca2, Ca4, Card10, Casp1, Casp12, Cbr1, Ccdc120, Ccdc28a, Ccn1, Ccn5, Ccnb1, Ccnb2, Ccnd1, Cd200, Cd44, Cd68, Cdc6, Cdca3, Cdh1, Cdhr5, Cdk1, Cdkn1a, Cdkn3, Cds2, Cdt1, Cenpa, Cenpp, Cenpt, Chac1, Chd1l, Cidec, Ckap2, Clasp1, Cobl, Col15a1, Col1a2, Coro7, Cox7a1, Cpe, Cpeb1, Csnk1e, Csrp2, Cstb, Ctla2a, Ctps2, Cxcl10, Cyfip2, Cyp1a1, Cyp2c38, Cyp2c39, Cyp3a44, Cyp4a10, Dbf4, Dcbld1, Ddit3, Ddx54, Dennd2d, Diaph2, Dlgap4, Dnajb1, Dntt, Dst, Duoxa1, Dusp14, Dusp3, Dynll1, Dyrk3, E2f3, Ect2, Eeig1, Eepd1, Egln3, Eif4e3, Emp2, Endod1, Enoph1, Entpd2, Ephx1, Ermp1, Esam, Esco2, Esm1, Ets2, F2r, Fabp4 (PMID 19482888)
- Siral2, Fam120b, Fam72a, Fam89a, Fat1, Fbln1, Fbxw9, Fdft1, Fez2, Fgd1, Fgfrl1, Fhad1, Fignl1, Fkbp11, Flacc1, Fmo1, Fmo2, Foxq1, Frk, Frmd4a, Fst, Gabrb3, Galns, Galnt10, Galnt18, Gars1, Gas6, Gca, Myzap, Gdf15, Gipc2, Glul, Golm1, Gpx2, Gpx3, Gpx7, Gramd1a, Grina, Grm8, Grpel2, Gstm5, Gtpbp2, Gulo, H19, H1f2, H3c15, Hacd2, Hacd4, Haus8, Hells, Hexa, Hjurp, Hsp90ab1, Hspa4l, Hunk, Hycc1, Icam1, Idh2, Ier3, Ifi27l2b, Ifi44, Ifit2, Ifngr1, Ift57, Igf2r, Igfbp1, Ihh, Impact, Inf2, Isyna1, Itpr3, Jpt1, Jund, Kctd17, Kif1a, Kif22, Kif26b, Klhl23, Klk1b4, Knstrn, Krt18, Krt19, Krt79, Krt8, Large1, Lcorl, Ldhb, Lgals3, Lgr5, Lhx6, Lig1, Limk1, Lipg, Lmna, Lmo7, Lpin3, Lpl, Lratd1, Lratd2, Lrp11, Lrrc24, Lss, Ly6d, Mab21l3, Mad2l1, Mafk, Maged2, Mal, Maoa, Mapk3, Mat2a, Mcm2, Mdm2, Mettl27, Mfge8, Mlkl, Mmp13, Mmp19, Mogat1, Morc4, Moxd1, Mpp1, Mpzl1, Mras, Mrps18a, Mrs2, Mt2, Mt4, Mthfd2, Mtmr11, Mvp, Myadm, Myc, Myo5b, Myot, Nabp1, Nagk, Nat8, Ncald, Ncapg2, Nedd9, Nenf, Net1, Nfe2, Nfe2l2, Niban2, Nid1, Nipa1, Nkd1, Nln (PMID 19482888)
- Notum, Npdc1, Npr2, Nptx1, Nr5a2, Nt5dc2, Nt5e, Nudt18, Nupr1, Nusap1, Oat, Obscn, P4ha2, Pcp4l1, Pdgfa, Pdgfc, Pdk4, Pdlim7, Pdxk, Pepd, Pfn2, Pgd, Pgm5, Pgs1, Phlda1, Phlda2, Phlda3, Pir, Pitpnm1, Pla2g2a, Pla2g6, Plat, Plin3, Plpp2, Plscr1, Pltp, Pnpla3, Pparg, Ppl, Ppp1r15a, Prc1, Prdx3, Prelid2, Prim1, Prkg2, Psmd8, Ptgr1, Pttg1, Pygb, Rab33a, Racgap1, Rad51, Rad51b, Ralgps2, Rasl11b, Rbl1, Rbm24, Rbm43, Rcan2, Rce1, Reep1, Rell1, Reps1, Rhbdf1, Rhbdf2, Rhpn2, Rnpep, Rock2, Rpa1, Rras, Rrm2, Rsad2, Rtkn, S100a10, S100a6, Scamp5, Scd2, Scmh1, Sectm1a, Sema3b, Serpinb9g, Sgms1, Sgo1, SGO2, Shcbp1, Shf, Shroom1, Sidt1, Siva1, Slc10a2, Slc11a2, Slc13a3, Slc1a1, Slc1a2, Slc1a5, Slc22a1, Slc22a3, Slc26a4, Slc37a1, Slc39a4, Slc48a1, Slc66a3, Slc6a9, Slc7a11, Slc7a5, Slpi, Smc4, Smpd2, Smpd3, Snx16, Spc24, Spc25, Spice1, Sprr1a, Sptlc2, Sqstm1, Ssc4d, Strbp, Sult1e1, Synpo, Syt12, Tacc3, Tbcel, Tceal8, Tcf7, Tekt5, Tenm3, Tent5a, Tgfbr2, Tgm2, Thumpd1, Tie1, Tinag, Tlr12, Tm6sf2, Tmc5, Tmc6, Tmem237, Tmem97, Tmprss2, Tnfaip6, Tpd52, Tpr, Trib2, Trim2, Tspan15, Tspan3, Tspo, Ttc39a, Tuba8 (PMID 19482888)
- Tubb2a, Tubb6, Txnrd1, Txnrd2, Uba7, Ubd, Ube2e2, Ube2t, Unc119b, Usp18, Usp20, Usp22, Vldlr, Vnn1, Vopp1, Wdr1, Wif1, Wipf3, Wnt5a, Wwtr1, Xdh, Zfand2a, Zfp503, Zfp704, Znrf3, Zwilch (PMID 19482888)
- A1cf, Abca6, Abcg5, Abtb2, Acads, Ackr3, Acsm3, Actr6, Adra1b, Adss1, Agl, Ajuba, Ak2, Ak4, Akr1b7, Akr1c14, Akr1c19, Akr1d1, Akt1s1, Alas1, Alg9, Angptl4, Ankrd13c, Ap2b1, Ap3m1, Aqp1, Arhgap24, Arih1, Arl6ip5, Armc8, Arrdc2, Arrdc3, Asic5, Aspa, Atg14, Atl2, Atp23, Atp6v0a2, Azin1, Bach1, Bax, Bco2, Bhlhe40, Bivm, Blnk, Bmal1, Brap, Bri3, C1galt1, Carmil1, Casp3, Catsperd, Cbr3, Ccdc117, Ccdc122, Ccl9, Ccn2, Ccn4, Ccne2, Cd36, Cdc34, Cdk18, Cdkn2c, Cdx4, Ceacam1, Cebpb, Cep85, Ces2a, Chst13, Cib3, Cited2, Ckap5, Clec2h, Clk4, Cnmd, Coq10b, Cpsf4l, Crybb3, Crym, Cwf19l2, Cyp17a1, Cyp20a1, Cyp26a1, Cyp2b13, Cyp2c50, Cyp2c55, Cyp2d12, Cyp3a13, Cyp7a1, Cyth1, Dbp, Dclre1a, Ddit4, Ddost, Dedd2, Depdc7, Dhps, Dhrs4, Dhrs7, Dhtkd1, Dio1, Dnaja1, Dnajb4, Dnajb9, Dock4, Dpp8, Dtx4, Echdc1, Echs1, Eea1, Eef1e1, Efhd2, Elk3, Ephb4, Errfi1, Fam107b, Fam13a, Fam171a1, Fbxo31, Fcho2, Fchsd2, Fhit, Fkbp5, Fmnl2, Fmo4, Fmo5, Fut8, Gabpa, Gadd45a, Galnt11, Gas1, Gatm, Gba2, Gbe1, Gch1, Gfra1, Glrx, Gmnn, Gna12, Gna14, Gne, Gnpnat1, Golph3, Gpam, Gpbp1, Gpcpd1, Ackr5, Gpt2, Grem2, Grk5 (PMID 19270015)
- Gsap, Gsta2, Gstm2, Gstm4, Gstm6, Gstt2, Gstt3, Gtf2h2, Gys2, Habp2, Hao2, Hebp1, Herpud1, Hmox1, Hnmt, Hook2, Hps3, Hspa1b, Hsph1, Hyal1, Hycc2, Ifrd1, Ift70b, Igfbp3, Ighm, Ikbke, Il15ra, Hacl2, Inhbe, Inmt, Jpt2, Kcnk1, Kcnk5, Klf1, Klf10, Klf13, Klf15, Klhl21, Klhl24, Krcc1, Krt4, Laptm4a, Lcmt2, Lcn2, Lect2, Lin52, Lonrf1, Lpin1, Lrrc28, Lrrc8d, Ly96, Lyve1, Mafb, Maff, Map2k6, Map3k5, Mcm6, Meg3, Meig1, Met, Mfsd11, Mfsd2a, Mier3, Mknk2, Mme, Mocs1, Morc3, Mr1, Msh6, Mtm1, Mtrr, N4bp2l1, Nampt, Narf, Nat8f5, Ndfip2, Ndrg1, Necab1, Ngef, Noct, Nox4, Nqo1, Nr1d2, Nr1i2, Nrep, Nrg4, Nudcd3, Nup153, Nus1, Nxt2, Oasl1, Oaz2, Ocln, Ogt, Olfml1, Omd, Orm3, Osbpl3, P2rx4, Papss1, Papss2, Parp16, Pck1, Pcsk4, Pctp, Per1, Per2, Pex11b, Pfdn2, Pfkfb3, Pfn1, Pggt1b, Pi4k2b, Pi4kb, Pigh, Pik3ap1, Pim3, Pklr, Pla2g12a, Plk3, Plscr2, Pnliprp1, Pnrc2, Por, Ppargc1a, Ppat, Ppil1, Ppp1r37, Ppp1r3c, Ppp1r3g, Prmt1, Prom1, Prr16, Prss8, Prune1, Psmg2, Ptbp2, Ptp4a1, Pxylp1, Rab18, Rapgef4, Rarb, Rarres1, Rassf5, Rbm12b1, Rbm47, Rbp1, Rec8, Rev1, Rgl3 (PMID 19270015)
- Rgs16, Rhbg, Rnd3, Rnf13, Rnf145, Rnf19b, Robo1, Rora, Rraga, S1pr1, Saa1, Saa2, Saa3, Saa4, Sap30, Sbk1, Scamp1, Sds, Selenoi, Serinc1, Serinc5, Serpinb1a, Serpinb6b, Sesn1, Setd4, Sgpl1, Sh2d4a, Sh3bp2, Shc1, Shmt1, Slc13a2, Slc15a4, Slc16a12, Slc16a7, Slc20a1, Slc22a5, Slc23a1, Slc25a15, Slc25a17, Slc25a37, Slc2a5, Slc35a3, Slc35g1, Slc37a4, Slc50a1, Slc5a6, Slc7a2, Snhg11, Snx10, Sowahb, Sp3, Spag8, Spr, Srsf5, Srxn1, St3gal4, St3gal5, Stambp, Stard3nl, Stard5, Stbd1, Stim2, Sult1c2, Sult1d1, Sult3a1, Sult5a1, Tafa2, Tanc1, Tef, Tesk2, Tfcp2l1, Tgif1, Tha1, Thrsp, Tiam2, Tifa, Tiparp, Tk1, Tmed3, Tmem106b, Tmem14a, Tmem184b, Tmem51, Tmtc2, Tmtc4, Tnfaip2, Tnfsf10, Tpmt, Trappc3, Trib3, Trim24, Trim32, Triobp, Tsc22d3, Tsku, Ttc38, Tuft1, Tusc3, Ube2d1, Ubxn7, Ugt2b34, Ugt2b37, Usp2, Wee1, Yod1, Zc3h12c, Zfp101, Zfp229, Zfp385b, Zfp467, Zfp758, Zfp760, Zfp799, Zfp810, Zfr, Zmat1 (PMID 19270015)
- Aacs, Aurkb, Bag3, Bora, Cel, Cenpk, Ces2b, Chrna4, Clspn, Cryl1, Ctrb1, Cxcl9, Cyp2c65, Cyp2g1, Cyp3a41a, D17H6S56E-5, Dlgap5, Dtl, Elovl1, Exo1, Exosc8, Fam47e, Fancb, Fas, Fen1, Fmn2, Gbp6, Gins2, H2bc24, Hirip3, Hmgb2, Hspa1a, Ifi47, Ikbkg, Incenp, Kidins220, Kif2c, Kntc1, Laptm5, Lrr1, Lsm2, Mcm7, Me1, Melk, Mirg, Ncapg, Ncaph, Neurl1b, Nsl1, Nuf2, Nup205, Pbk, Pcna, Pebp1, Pnpla5, Poc1a, Pole, Pole2, Ppp1r42, Prss2, Rad51ap1, Rcan1, Rian, Rpa2, Rtl1, Slc16a5, Slc22a26, Slc22a27, Slc23a2, Slfn9, Tcf19, Tfrc, Tgtp1, Tnfrsf19, Ttk, Wdr18 (PMID 23091169)
- Apcs, Birc5, Bub1b, Ccna2, Cdc20, Cdc42, Cenpf, Chaf1b, Dnajc3, Eif4e, Fkbp1a, Gnb1, H2ax, Hmmr, Hspa13, Il18bp, Katna1, Mki67, Mt1, Nek2, Nktr, Psen1, Rbbp8, Rgs3, Rnps1, Srd5a1, Ssr3, Top2a, Ube2c, Ube2d3, Ubl3, Ywhah (PMID 19363144)
- Bcl2l11, Calr, Ceacam2, Crebzf, Dctd, Dhcr7, Elovl6, Enpp3, Fam117a, Fam169a, Gbx2, Grhl3, Hmgcs1, Lyrm1, Slc68a1, Mkrn1, Mri1, Msmo1, Nifk, Psmc5, Rangrf, Six4, Slc40a1, Srpk2, Stard4, Tefm, Tmem64, Ttc4, Usp14, Xbp1, Zbtb26 (PMID 25270620)
- Adk, Akap8, Ccdc47, Coprs, Foxa1, Gyg1, Mgst3, Pgam1, Polr2m, Prpf8, Rpia, Rps26, Slc4a1, Trmt1 (PMID 31836555)
- Ca13, Dmp1, Il1rl1, Jun, Nup54, Orm1, Orm2, Phex, Pik3r5, Prl2c3, Rif1, Slc2a1, Vegfa, Zeb2 (PMID 19000923)
- Cdca5, Cdca8, Cenpe, CES2, Cyp2a4, Cyp2c54, Fndc5, Gsta1, Kif20a, Kif4, Plk1, Stmn1, Uhrf1 (PMID 20403969)
- Clcf1, Cyp2d9, Gas2l3, Gsta5, Lrrc20, Mical1, S100a8 (PMID 33549593)
- Abcb11, Abcg2, Nr1h4, Slc10a1, Slco1a1, Slco1b2 (PMID 27160211)
- Abcc2, Abcc4, Cyp3a11, Slco1a4, Sult2a1, Ugt1a1 (PMID 15986414)
- C8a, CYP3A4, Il17rd, Mcm3, Mcm4, Mcm5 (PMID 19136022)
- Ces3a, Cyp3a25, Dusp6, Entpd5, Insig2, Ormdl3 (PMID 19850644)
- Lbp, Ldhc, Mpg, Ntrk2, Or5d35 (PMID 21335049)
- Ces1d, Ces1e, Ces1g, Ces2e (PMID 22513142)
- Cyb5a, Cyp2a12, Mup10, Ugdh (PMID 28541575)
- Cyp2b10, Cyp2b9, Cyp2c29, Cyp2c40 (PMID 14570766)
- Gsta4, Gstm1, Gstm3, Gstt1 (PMID 18723825)
- Sult1a1, Sult2a2, Ugt2b1 (PMID 19760798)
- Aldh1a1, Aldh1a7 (PMID 17998271)
- Abcc3 (PMID 15833929)
- Ces2c (PMID 22429928)
- Cyp1a2 (PMID 10064569)
- Cyp2a5 (PMID 11038160)
- CYP2B1 (PMID 9397191)
- Cyp2b23 (PMID 26519955)
- CYP2B6 (PMID 12571232)
- Cyp2c37 (PMID 16936065)
- Epo (PMID 23528251)
- Gadd45b (PMID 17557908)
- Nr1i3 (PMID 25949234)
- Pon1 (PMID 28218408)
- Ugt2b36 (PMID 19144771)
- Ugt2b5 (PMID 3117546)

Phenobarbital results in decreased expression of mRNA:
- Abhd17b, Ablim1, Ackr4, Acnat2, Acot2, Acot3, Acox1, Adk, Agfg2, Ahctf1, Akap13, Akap9, Alcam, Ankrd11, Ankrd12, Ankrd17, Apob, Arhgap5, Arid4b, Arl5b, Ass1, Atf4, Atp2b1, Atp4a, Atrx, Atxn1, Atxn2, B3galnt1, B3galt1, Bcl6, Bmf, Bod1l, Braf, Carmil1, Cbl, Ccar1, Cd36, Ceacam1, Cep350, Ces4a, Chd4, Clec2h, Clip1, Copa, Corin, Cp, Cpd, Cpeb2, Cpeb3, Cpn1, Cpox, Creb1, Crebbp, Cul5, Cyp2c39, D9Wsu90e, Ddx6, Dhdh, Dhx36, Dnajc19, Dnase2a, Eif3a, Eif3c, Eif4g1, Enho, Enpp1, Eny2, Epm2aip1, Esf1, Evi5, Fabp5, Fam149a, Fam168a, Fam25a, Fbxw2, Fgfr1op2, Fign, Fktn, Flnb, Fn1, Fnip1, Foxp1, Fryl, Fubp1, Fus, G2e3, Ganc, Gbp6, Gmfb, Gmps, Gnaq, Gns, Golga4, Golph3, Gpbp1, Gpd2, Gprin3, Gria3, Grk3, Gsap, Gsk3b, H13, H2bc21, Hectd1, Hectd2, Hipk2, Hmgcs1, Hnrnpdl, Hook3, Hsd17b7, Hsf2, Hyal1, Hykk, Id4, Il6ra, Itch, Itga1, Itsn2, Jak1, Kcnq1ot1, Kdm5a, Kif5b, Klf9, Kmt2e, Lama3, Lcorl, Lims1, Lin7a, Lipa, Lrat, Luc7l2, Maf, Malat1, Map3k2, Marchf2, Mcc, Mia3, Mindy2, Mix23, Mllt10, Mogat1, Mphosph9, Mpp4, Mtdh, Mtpn, Mycn, Naa15, Ncor1, Ndel1, Nedd4 (PMID 23091169)
- Nemf, Nfib, Nfix, Nipal1, Nox4, Nr2c2, Ntrk2, Nucks1, Onecut2, Pacc1, Pals2, Pank3, Pbrm1, Pbx3, Pcf11, Pcmtd1, Pcp4l1, Pdcd6ip, Pdpk1, Per2, Pggt1b, Phf20, Phip, Pik3r1, Pkp4, Pm20d2, Ppara, Ppargc1a, Ppig, Ppm1k, Ppp2r5e, Prkaa2, Prkd3, Prox1, Prpf38b, Prpf40a, Pttg1ip, Pum1, Rab14, Rab30, Rad51b, Ralbp1, Rasa1, Rb1cc1, Rbm5, Rdh16, Rdh9, Rdx, Rest, Rfc1, Rfx4, Rictor, Rmdn1, Rnf152, Rnf169, Rora, Rreb1, Rsf1, Sbno1, Secisbp2l, Seh1l, Serpina7, Sf3b1, Sf3b2, Slc1a2, Slc39a14, Slco1b2, Sltm, Smarca4, Smarca5, Smc4, Smc6, Smg1, Snai2, Sox5, Spc25, Srd5a1, Srpk2, Srrm2, Stard4, Strbp, Suz12, Tbl1x, Tenm3, Tent5c, Tgs1, Thoc2, Tiparp, Tlcd4, Tmc7, Tnfrsf11b, Tpr, Tra2b, Trp53inp2, Trpm7, Tsc1, Ttc14, Ttc3, U2surp, Ube2i, Ube3a, Ugt2b37, Ugt3a1, Usp1, Usp2, Vps13b, Vps37a, Wac, Wdfy3, Wnk1, Xiap, Xlr4b, Xrn2, Zbed6, Zbtb16, Zc3h11a, Zcchc7, Zeb1, Zeb2, Zfhx4, Zfp800, Zfp871, Zfp955b (PMID 23091169)
- Aadat, Abcc6, Acad8, Acat1, Ada, Adamdec1, Adgre1, Adgrv1, Adprs, Afmid, Aifm3, Ak4, Aldh1b1, Alox5ap, Amdhd1, Angptl6, Ankrd44, Apoa5, Aqp1, Arfgap3, Arhgdib, Arl3, Asb9, Asic5, Asns, Aspg, Atoh8, Atrnl1, Baat, Bdh2, Bgn, Bmyc, C1qa, C1qb, C1qc, C8a, C9, Cadps2, Camkk2, Ca1, Ca14, Ca5a, Ccl6, Cd163, Cd38, Cd53, Cd55, Cd5l, Cfp, Chchd7, Chsy1, Cimap1b, Clca1, Clcn2, Clec1b, Clec2d, Clec4f, Clec4g, Cmtm8, Col27a1, Col5a3, Colec10, Colec11, Cryl1, Csf1r, Cth, Ctsc, Ctss, Cxcl12, Cyp2d13, Cyp2j5, Cyp2u1, Cyp46a1, Cyp7b1, Cyp8b1, Dclk3, Dcn, Dcst2, Dct, Dcxr, Ddi2, Dexi, Dmgdh, Dnase1l3, Dpy19l1, Dpy19l3, Dpyd, Ecm1, Efemp1, Egfr, Ehd3, Eng, Erp27, Errfi1, F8, Fahd1, Fam167b, Farp1, Fbxo31, Fcgr3, Fcna, Fgf21, Fkbp14, Flt4, Fmn1, Ftcd, Fyn, G0s2, Gas2, Gatm, Gimap6, Gna12, Gnat1, Got1, Gpc1, Gpihbp1, Gsn, Gypc, Hal, Hamp2, Hao1, Hgfac, Hsd3b2, Hsd3b5, Hyou1, Id2, Ifitm1, Igf1, Igfbp2, Il13ra1, Inhbe, Itih5, Kcnk6, Kcnn2, Kctd12, Klkb1, Kmo, Kyat1, Kynu, Lrit1, Ltbp4, Lum, Lyz2, Macrod1, Magix, Mamdc2, Mansc1, Mcm10, Slc67a2, Mgmt (PMID 19482888)
- Mis12, Mmd, Mn1, Mrc1, Ms4a4d, Mtarc1, Mtfp1, Mylip, Myo1d, Nab2, Nat8f1, Neb, Nr1d1, Nrg4, Nrp1, Nudt7, Nxt2, Ogfrl1, Oit3, Otc, Pald1, Paqr7, Pbld2, Pde2a, Pglyrp2, Pigr, Pigyl, Pipox, Pkd2, Plcl2, Plekhb1, Plvap, Ppm1l, Ppm1m, Ppp1r14a, Pprc1, Prelp, Prodh2, Ptgs1, Ptprb, Ramp2, Rbm47, Reln, Rerg, Retsat, Rfng, Rgs16, Rps4l, Rspo3, S1pr5, Scara5, Scnn1a, Sdr9c7, Sds, Sdsl, Serpina11, Serpina12, Serpina3g, Sfxn1, Sfxn5, Sgk1, Slc12a2, Slc22a7, Slc25a30, Slc25a4, Slc25a47, Slc25a51, Slc3a1, Slc66a1, Slc7a2, Slco2a1, Smo, Sntg2, Sod3, Srebf1, Srgn, St3gal4, St3gal5, St6galnac6, Stab1, Stab2, Stap1, Sucnr1, Syde2, Tacc1, Tat, Tbx3, Tcf21, Tek, Tex12, Tfdp2, Tgfbi, Tgfbr3, Tgm1, Tinagl1, Tlcd2, Tmem184c, Tmem204, Tmem63a, Tmem98, Tpd52l1, Tshz2, Tspan13, Ttc39c, Txnip, Tymp, Uroc1, Vsig4, Wfdc15b, Wfdc2, Whamm, Wwc1, Wwox, Yrdc, Zap70, Zbtb5, Zdhhc14, Zfp157 (PMID 19482888)
- Aacs, Ablim3, Acat2, Acot1, Adam6b, Adamtsl2, Adap2, Adck5, Adipoq, Alas1, Angptl4, Arhgef19, Arid5b, Arl4a, Armcx3, Arsg, Atf3, Avpr1a, Bach1, Bach2, Bcl2l11, Bmal1, Brd2, Btg2, Cald1, Camk1d, Cbs, Ccnl1, Cd209f, Cd52, Cda, Cdc42ep5, Cebpb, Cebpd, Cfd, Cgn, Chac1, Chd2, Chka, Ckb, Cldn1, Clock, Clpx, Cnot3, Coq8a, Crip2, Csad, Csrnp1, Cxcl13, Cxcr2, Cyp2c38, Cyp4a10, Cyp4a31, Ddah1, Ddc, Ddit3, Dennd2b, Desi2, Dnai1, Dnajb1, Dnajb14, Dnmt3b, Dph6, Dtx4, Egr1, Egr2, Elovl3, Eml4, Eps8l2, Etnppl, Fam81a, Fam89a, Fbxw16, Fdft1, Fgl1, Fos, Fosl2, Foxa3, G6pc1, Gale, Gatad2b, Gclc, Gja1, Glt28d2, Grk5, Hsd17b6, Hsph1, Id3, Ier2, Ier3, Ifi27, Ifrd1, Igkc, Inhba, Insc, Insig1, Insig2, Irf6, Irs2, Jchain, Jdp2, Jpt1, Jun, Junb, Klf10, Klf13, Klhl24, Lgals4, Lgr5, Lnx2, Lonrf3, Lpin1, Lpin2, Lrp5, Lrrc8a, Lypd5, Mad2l1bp, Mafb, Maff, Marchf7, Mbd1, Mfsd2a, Mpst, Mpzl1, Mt1, Mt2, Mtnr1a, Mtss1, Mvd, Mxra7, Nedd4l, Nelfa, Nfil3, Niban2, Nipbl, Noct, Notum, Nr0b2, Nr4a1, Nup93, Obp2a, Olig1, Onecut1, Osgin1, Paqr9, Pdcd4, Pde4b, Pde9a, Pdgfc, Pdk4 (PMID 19270015)
- Per1, Pim3, Pkhd1, Plk3, Plpp2, Pltp, Plxna2, Pnkd, Ppp1r15a, Ppp1r3b, Ppp1r3g, Prdm2, Prpf6, Ptpa, Ptpn9, Pxmp4, Rasgef1b, Rcan1, Rcor1, Rell1, Retnla, Rnf125, Rtn4rl1, Sephs2, Serpina4-ps1, Serpina9, Serpine1, Serpine2, Sertad1, Slc25a22, Slc30a10, Slc38a2, Slc41a2, Slc45a3, Snx33, Sowahb, Sphk2, Susd4, Tab2, Taok3, Tars1, Tchh, Tcl1b3, Tff3, Tjp3, Tle1, Tnfaip2, Tnfaip6, Trib1, Trim2, Tsc22d1, Tsks, Tspyl4, Tubb2a, Usp6nl, Ypel2, Zfand2a, Zfp36, Zfp36l1, Zfp385a, Zfp445, Zfp809, Zmynd8, Zpr1 (PMID 19270015)
- Abca1, Adap1, Adrb3, Bcr, Ccn1, Ccnf, Cnn2, Cpt1a, D3Ertd108e, Drd2, Duxbl1, Ece1, Fabp2, Fam13b, Gba1, Glul, Golgb1, Gpc4, Gpr146, Hsd17b11, Lamc2, Lrpap1, Mus81, Mybl2, Myo1e, Nfx1, Ppih, Ppp1r10, Ptpn3, Rassf5, Scrn1, Slc27a1, Taar1, Tnfaip3, Tns1, Tpm1, Vcl, Wdr1, Zfp207, Zfp961 (PMID 25270620)
- Acsl4, Capn7, Cks2, Crk, Dnajc6, Dsp, E2f5, Eif4ebp2, Hoxb4, Kat2b, Lmo4, Lpp, Nfia, Nnmt, Ogt, Pck1, Pkm, Ppp3ca, Prkar1a, Rock1, Rpl13a, Sdc1, Sec62, Slc17a2, Tob2, Tomm70a, Tsn, Ube2d3 (PMID 19363144)
- Ang, Chn1, Fastkd5, Kcnj11, Map3k1, Scgb1b2, Stk11ip (PMID 31836555)
